Organism: Homo sapiens

Regulation collected from pathway and interaction resources:
1. E2F4 (Transcription factor E2F4) regulates transcription of [this gene product] [HTRIdb; PMID 17531812]
2. FOXP3 (Forkhead box protein P3) regulates transcription of [this gene product] [HTRIdb; PMID 20554955]
3. Binding partners, no direction known: COPB1 [HINT, IntAct, Lit-BM-17; PMID 29021621, 25036637]; COPG1 [HINT, IntAct, Lit-BM-17; PMID 33961781, 35271311, 25036637]; DHX38 [HINT, IntAct, Lit-BM-17; PMID 33961781, 25036637]

Intercellular roles and location: intracellular

Target: NUDCD1
Identifier: Q96RS6
Protein name: NudC domain-containing protein 1